FatR - Lactobacillaceae
Lactobacillaceae, RegPrecise 3

Biological process: Toxic fatty acid stress response
Effector: Oleate; Gamma-linolenic acid; Linoleate; Phytanate
Regulator family: TetR
Regulator type: Transcription factor
Regulation mode: repressor
Genomes: Oenococcus oeni PSU-1 (3 genes); Lactobacillus casei ATCC 334 (2 genes); Lactobacillus rhamnosus GG (2 genes)
Most common sites: GAATGAACGTTCATTC, GAATGATTGTTCATTC, GAATGAATATTCATTC, GAATGAATAATCATTC

Regulated gene orthologs, most conserved first:
- fatR (Predicted transport transcriptional regulator FatR, TetR family): 3 of 3 genomes (OEOE_0179, LSEI_0061, LGG_00069)
- cypB (Cytochrome P450 CYP102A3): 2 of 3 genomes (LSEI_0060, LGG_00068)
- COG1511 (Predicted membrane protein): 1 of 3 genomes (OEOE_0180)
- PF06100 (Predicted oxidoreductase): 1 of 3 genomes (OEOE_1715)
